Protein glycosylation in Aspergillus flavus (strain ATCC 200026 / FGSC A1120 / IAM 13836 / NRRL 3357 / JCM 12722 / SRRC 167)

Class: Protein modification

Member: Probable mannosyl-oligosaccharide alpha-1,2-mannosidase 1B, gene mns1B, UniProt B8N417, EC 3.2.1.113
  N(4)-(alpha-D-Man-(1->2)-alpha-D-Man-(1->2)-alpha-D-Man-(1->3)-[alpha-D-Man-(1->2)-alpha-D-Man-(1->3)-[alpha-D-Man-(1->2)-alpha-D-Man-(1->6)]-alpha-D-Man-(1->6)]-beta-D-Man-(1->4)-beta-D-GlcNAc-(1->4)-beta-D-GlcNAc)-L-asparaginyl-[protein] (N-glucan mannose isomer 9A1,2,3B1,2,3) + 4 H2O = N(4)-(alpha-D-Man-(1->3)-[alpha-D-Man-(1->3)-[alpha-D-Man-(1->6)]-alpha-D-Man-(1->6)]-beta-D-Man-(1->4)-beta-D-GlcNAc-(1->4)-beta-D-GlcNAc)-L-asparaginyl-[protein] (N-glucan mannose isomer 5A1,2) + 4 beta-D-mannose [RHEA:56008]
  N(4)-(alpha-D-Man-(1->2)-alpha-D-Man-(1->2)-alpha-D-Man-(1->3)-[alpha-D-Man-(1->3)-[alpha-D-Man-(1->2)-alpha-D-Man-(1->6)]-alpha-D-Man-(1->6)]-beta-D-Man-(1->4)-beta-D-GlcNAc-(1->4)-beta-D-GlcNAc)-L-asparaginyl-[protein] (N-glucan mannose isomer 8A1,2,3B1,3) + 3 H2O = N(4)-(alpha-D-Man-(1->3)-[alpha-D-Man-(1->3)-[alpha-D-Man-(1->6)]-alpha-D-Man-(1->6)]-beta-D-Man-(1->4)-beta-D-GlcNAc-(1->4)-beta-D-GlcNAc)-L-asparaginyl-[protein] (N-glucan mannose isomer 5A1,2) + 3 beta-D-mannose [RHEA:56028]
  Cofactors: Ca(2+), Mg(2+)
  Location: Cytoplasmic vesicle lumen
  Evidence for the pathway: by similarity
